MNXR186039: reaction in the MetaNetX namespace

Reaction: UDP + A-GALACTOSYLCERAMIDE = UDP-alpha-D-galactose + Ceramide
Not balanced or not checked.
Compounds:
- UDP (MNXM1102128; chebi:58223), C9H11N2O12P2, charge -3, SMILES O=C1C=CN([C@@H]2O[C@H](COP(=O)([O-])OP(=O)([O-])[O-])[C@@H](O)[C@H]2O)C(=O)N1
- A-GALACTOSYLCERAMIDE (MNXM728862; seedM:cpd22221), C25H46NO8*, charge 0, SMILES [*]C(=O)N[C@@H](CO[C@@H]1O[C@H](CO)[C@H](O)[C@H](O)[C@H]1O)[C@H](O)/C=C/CCCCCCCCCCCCC
- UDP-alpha-D-galactose (MNXM1104754; chebi:66914), C15H22N2O17P2, charge -2, SMILES O=C1C=CN([C@@H]2O[C@H](COP(=O)([O-])OP(=O)([O-])O[C@H]3O[C@H](CO)[C@H](O)[C@H](O)[C@H]3O)[C@@H](O)[C@H]2O)C(=O)N1
- Ceramide (MNXM1105911; seedM:cpd00167), C19H36NO3*, charge 0, SMILES [*]C(=O)N[C@@H](CO)[C@H](O)/C=C/CCCCCCCCCCCCC

The same reaction in each source database:
- ModelSEED rxn44988: Ceramide + UDP-D-galactopyranose = UDP + A-GALACTOSYLCERAMIDE
